# The Pore-forming Short-chain Synthetic beta-Peptide (PSSP) Family (TC 1.D.267)

Transporter Classification Database family. Class 1: Channels/Pores; subclass 1.D: Non-Ribosomally Synthesized Channels.

Amphiphilic beta-peptides, which are synthetically designed short-chain helical foldamers of beta-amino acids, are established potent biomimetic alternatives of natural antimicrobial peptides. An intriguing question is: how does the distinct molecular architecture of these short-chain and rigid synthetic peptides translates to its potent membrane disruption ability? Koneru et al. 2021 address this question via a combination of all atom and coarse-grained molecular dynamics simulations of the interaction of a mixed phospholipid bilayer with an antimicrobial 10-residue globally amphiphilic helical beta-peptide at wide range of concentrations. The simulation demonstrates that multiple copies of this synthetic peptide, initially placed in aqueous solution, readily self-assemble and adsorb at membrane interface. Subsequently, beyond a threshold peptide-to-lipid ratio, the surface-adsorbed oligomeric aggregate moves inside the membrane and spontaneously forms stable water-filled transmembrane pores via a cooperative mechanism. The defects induced by these pores lead to the dislocation of interfacial lipid head groups, membrane thinning and substantial water leakage inside the hydrophobic core of the membrane. A molecular analysis revealed that, despite having a short architecture, these synthetic peptides, once inside the membrane, stretch towards the distal leaflet in favour of potential contact with polar head groups and the interfacial water layer. The pore formed in coarse-grained simulation was found to be resilient upon structural refinement, and the pore-inducing ability was found to be elusive in a non-globally amphiphilic sequence isomer of the same beta-peptide, indicating strong sequence dependence (Koneru et al. 2021).